sodium arsenite (part 50 of 66)
Homo sapiens, Comparative Toxicogenomics Database, MeSH C017947

- [[sodium arsenite results in increased abundance of Arsenic] co-treated with [manganese chloride results in increased abundance of Manganese]] results in increased expression of ZNF418 mRNA (PMID 39836092)
- [sodium arsenite results in increased abundance of Arsenic] which results in increased expression of ZNF418 mRNA (PMID 39836092)
- [[sodium arsenite results in increased abundance of Arsenic] co-treated with [manganese chloride results in increased abundance of Manganese]] results in increased expression of ZNF419 mRNA (PMID 39836092)
- [sodium arsenite results in increased abundance of Arsenic] which results in increased expression of ZNF419 mRNA (PMID 39836092)
- [[sodium arsenite results in increased abundance of Arsenic] co-treated with [manganese chloride results in increased abundance of Manganese]] results in decreased expression of ZNF428 mRNA (PMID 39836092)
- [sodium arsenite results in increased abundance of Arsenic] which results in decreased expression of ZNF428 mRNA (PMID 39836092)
- [sodium arsenite results in increased abundance of Arsenic] which results in increased expression of ZNF43 mRNA (PMID 39836092)
- [[sodium arsenite results in increased abundance of Arsenic] co-treated with [manganese chloride results in increased abundance of Manganese]] results in increased expression of ZNF449 mRNA (PMID 39836092)
- [sodium arsenite results in increased abundance of Arsenic] which results in increased expression of ZNF449 mRNA (PMID 39836092)
- [sodium arsenite results in increased abundance of Arsenic] which results in increased expression of ZNF451 mRNA (PMID 39836092)
- [sodium arsenite results in increased abundance of Arsenic] which results in increased expression of ZNF460 mRNA (PMID 39836092)
- [[sodium arsenite results in increased abundance of Arsenic] co-treated with [manganese chloride results in increased abundance of Manganese]] results in decreased expression of ZNF462 mRNA (PMID 39836092)
- [sodium arsenite results in increased abundance of Arsenic] which results in decreased expression of ZNF462 mRNA (PMID 39836092)
- [[sodium arsenite results in increased abundance of Arsenic] co-treated with [manganese chloride results in increased abundance of Manganese]] results in increased expression of ZNF468 mRNA (PMID 39836092)
- [sodium arsenite results in increased abundance of Arsenic] which results in increased expression of ZNF468 mRNA (PMID 39836092)
- [[sodium arsenite results in increased abundance of Arsenic] co-treated with [manganese chloride results in increased abundance of Manganese]] results in increased expression of ZNF473 mRNA (PMID 39836092)
- [sodium arsenite results in increased abundance of Arsenic] which results in increased expression of ZNF473 mRNA (PMID 39836092)
- [sodium arsenite results in increased abundance of Arsenic] which results in increased expression of ZNF484 mRNA (PMID 39836092)
- [[sodium arsenite results in increased abundance of Arsenic] co-treated with [manganese chloride results in increased abundance of Manganese]] results in increased expression of ZNF486 mRNA (PMID 39836092)
- [sodium arsenite results in increased abundance of Arsenic] which results in increased expression of ZNF486 mRNA (PMID 39836092)
- [[sodium arsenite results in increased abundance of Arsenic] co-treated with [manganese chloride results in increased abundance of Manganese]] results in decreased expression of ZNF503 mRNA (PMID 39836092)
- [sodium arsenite results in increased abundance of Arsenic] which results in decreased expression of ZNF503 mRNA (PMID 39836092)
- [[sodium arsenite results in increased abundance of Arsenic] co-treated with [manganese chloride results in increased abundance of Manganese]] results in increased expression of ZNF507 mRNA (PMID 39836092)
- [sodium arsenite results in increased abundance of Arsenic] which results in increased expression of ZNF507 mRNA (PMID 39836092)
- [sodium arsenite results in increased abundance of Arsenic] which results in decreased expression of ZNF512B mRNA (PMID 39836092)
- [sodium arsenite results in increased abundance of Arsenic] which results in increased expression of ZNF548 mRNA (PMID 39836092)
- [sodium arsenite results in increased abundance of Arsenic] which results in increased expression of ZNF557 mRNA (PMID 39836092)
- [sodium arsenite results in increased abundance of Arsenic] which results in increased expression of ZNF561 mRNA (PMID 39836092)
- [[sodium arsenite results in increased abundance of Arsenic] co-treated with [manganese chloride results in increased abundance of Manganese]] results in increased expression of ZNF562 mRNA (PMID 39836092)
- [sodium arsenite results in increased abundance of Arsenic] which results in increased expression of ZNF562 mRNA (PMID 39836092)
- [[sodium arsenite results in increased abundance of Arsenic] co-treated with [manganese chloride results in increased abundance of Manganese]] results in increased expression of ZNF57 mRNA (PMID 39836092)
- [[sodium arsenite results in increased abundance of Arsenic] co-treated with [manganese chloride results in increased abundance of Manganese]] results in increased expression of ZNF584 mRNA (PMID 39836092)
- [sodium arsenite results in increased abundance of Arsenic] which results in decreased expression of ZNF587B mRNA (PMID 39836092)
- [sodium arsenite results in increased abundance of Arsenic] which results in decreased expression of ZNF592 mRNA (PMID 39836092)
- [[sodium arsenite results in increased abundance of Arsenic] co-treated with [manganese chloride results in increased abundance of Manganese]] results in increased expression of ZNF594 mRNA (PMID 39836092)
- [sodium arsenite results in increased abundance of Arsenic] which results in increased expression of ZNF607 mRNA (PMID 39836092)
- [sodium arsenite results in increased abundance of Arsenic] which results in increased expression of ZNF613 mRNA (PMID 39836092)
- [[sodium arsenite results in increased abundance of Arsenic] co-treated with [manganese chloride results in increased abundance of Manganese]] results in increased expression of ZNF614 mRNA (PMID 39836092)
- [sodium arsenite results in increased abundance of Arsenic] which results in increased expression of ZNF621 mRNA (PMID 39836092)
- [[sodium arsenite results in increased abundance of Arsenic] co-treated with [manganese chloride results in increased abundance of Manganese]] results in increased expression of ZNF626 mRNA (PMID 39836092)
- [sodium arsenite results in increased abundance of Arsenic] which results in decreased expression of ZNF638 mRNA (PMID 39836092)
- [[sodium arsenite results in increased abundance of Arsenic] co-treated with [manganese chloride results in increased abundance of Manganese]] results in increased expression of ZNF649 mRNA (PMID 39836092)
- [sodium arsenite results in increased abundance of Arsenic] which results in increased expression of ZNF649 mRNA (PMID 39836092)
- [sodium arsenite results in increased abundance of Arsenic] which results in increased expression of ZNF654 mRNA (PMID 39836092)
- [sodium arsenite results in increased abundance of Arsenic] which results in increased expression of ZNF664 mRNA (PMID 39836092)
- [[sodium arsenite results in increased abundance of Arsenic] co-treated with [manganese chloride results in increased abundance of Manganese]] results in increased expression of ZNF669 mRNA (PMID 39836092)
- [sodium arsenite results in increased abundance of Arsenic] which results in increased expression of ZNF669 mRNA (PMID 39836092)
- [[sodium arsenite results in increased abundance of Arsenic] co-treated with [manganese chloride results in increased abundance of Manganese]] results in increased expression of ZNF672 mRNA (PMID 39836092)
- [sodium arsenite results in increased abundance of Arsenic] which results in increased expression of ZNF674 mRNA (PMID 39836092)
- [sodium arsenite results in increased abundance of Arsenic] which results in increased expression of ZNF680 mRNA (PMID 39836092)
- [[sodium arsenite results in increased abundance of Arsenic] co-treated with [manganese chloride results in increased abundance of Manganese]] results in decreased expression of ZNF69 mRNA (PMID 39836092)
- [[sodium arsenite results in increased abundance of Arsenic] co-treated with [manganese chloride results in increased abundance of Manganese]] results in increased expression of ZNF699 mRNA (PMID 39836092)
- [sodium arsenite results in increased abundance of Arsenic] which results in increased expression of ZNF699 mRNA (PMID 39836092)
- [sodium arsenite results in increased abundance of Arsenic] which results in decreased expression of ZNF711 mRNA (PMID 39836092)
- [sodium arsenite results in increased abundance of Arsenic] which results in decreased expression of ZNF713 mRNA (PMID 39836092)
- [sodium arsenite results in increased abundance of Arsenic] which results in decreased expression of ZNF721 mRNA (PMID 39836092)
- [sodium arsenite results in increased abundance of Arsenic] which results in increased expression of ZNF724 mRNA (PMID 39836092)
- [[sodium arsenite results in increased abundance of Arsenic] co-treated with [manganese chloride results in increased abundance of Manganese]] results in increased expression of ZNF728 mRNA (PMID 39836092)
- [sodium arsenite results in increased abundance of Arsenic] which results in increased expression of ZNF728 mRNA (PMID 39836092)
- [sodium arsenite results in increased abundance of Arsenic] which results in increased expression of ZNF737 mRNA (PMID 39836092)
- [[sodium arsenite results in increased abundance of Arsenic] co-treated with [manganese chloride results in increased abundance of Manganese]] results in increased expression of ZNF746 mRNA (PMID 39836092)
- [sodium arsenite results in increased abundance of Arsenic] which results in increased expression of ZNF746 mRNA (PMID 39836092)
- [sodium arsenite results in increased abundance of Arsenic] which results in decreased expression of ZNF76 mRNA (PMID 39836092)
- [[sodium arsenite results in increased abundance of Arsenic] co-treated with [manganese chloride results in increased abundance of Manganese]] results in decreased expression of ZNF764 mRNA (PMID 39836092)
- [sodium arsenite results in increased abundance of Arsenic] which results in decreased expression of ZNF77 mRNA (PMID 39836092)
- [sodium arsenite results in increased abundance of Arsenic] which results in increased expression of ZNF77 mRNA (PMID 39836092)
- [[sodium arsenite results in increased abundance of Arsenic] co-treated with [manganese chloride results in increased abundance of Manganese]] results in increased expression of ZNF778 mRNA (PMID 39836092)
- [sodium arsenite results in increased abundance of Arsenic] which results in increased expression of ZNF778 mRNA (PMID 39836092)
- [sodium arsenite results in increased abundance of Arsenic] which results in increased expression of ZNF780A mRNA (PMID 39836092)
- [[sodium arsenite results in increased abundance of Arsenic] co-treated with [manganese chloride results in increased abundance of Manganese]] results in decreased expression of ZNF79 mRNA (PMID 39836092)
- [[sodium arsenite results in increased abundance of Arsenic] co-treated with [manganese chloride results in increased abundance of Manganese]] results in increased expression of ZNF790 mRNA (PMID 39836092)
- [sodium arsenite results in increased abundance of Arsenic] which results in increased expression of ZNF790 mRNA (PMID 39836092)
- [sodium arsenite results in increased abundance of Arsenic] which results in increased expression of ZNF791 mRNA (PMID 39836092)
- [[sodium arsenite results in increased abundance of Arsenic] co-treated with [manganese chloride results in increased abundance of Manganese]] results in increased expression of ZNF8 mRNA (PMID 39836092)
- [sodium arsenite results in increased abundance of Arsenic] which results in increased expression of ZNF800 mRNA (PMID 39836092)
- [[sodium arsenite results in increased abundance of Arsenic] co-treated with [manganese chloride results in increased abundance of Manganese]] results in increased expression of ZNF805 mRNA (PMID 39836092)
- [sodium arsenite results in increased abundance of Arsenic] which results in increased expression of ZNF805 mRNA (PMID 39836092)
- [[sodium arsenite results in increased abundance of Arsenic] co-treated with [manganese chloride results in increased abundance of Manganese]] results in increased expression of ZNF823 mRNA (PMID 39836092)
- [sodium arsenite results in increased abundance of Arsenic] which results in increased expression of ZNF823 mRNA (PMID 39836092)
- [[sodium arsenite results in increased abundance of Arsenic] co-treated with [manganese chloride results in increased abundance of Manganese]] results in increased expression of ZNF830 mRNA (PMID 39836092)
- [[sodium arsenite results in increased abundance of Arsenic] co-treated with [manganese chloride results in increased abundance of Manganese]] results in increased expression of ZNF844 mRNA (PMID 39836092)
- [sodium arsenite results in increased abundance of Arsenic] which results in increased expression of ZNF844 mRNA (PMID 39836092)
- [[sodium arsenite results in increased abundance of Arsenic] co-treated with [manganese chloride results in increased abundance of Manganese]] results in increased expression of ZNF85 mRNA (PMID 39836092)
- [sodium arsenite results in increased abundance of Arsenic] which results in increased expression of ZNF85 mRNA (PMID 39836092)
- [[sodium arsenite results in increased abundance of Arsenic] co-treated with [manganese chloride results in increased abundance of Manganese]] results in increased expression of ZNF852 mRNA (PMID 39836092)
- [sodium arsenite results in increased abundance of Arsenic] which results in increased expression of ZNF852 mRNA (PMID 39836092)
- [sodium arsenite results in increased abundance of Arsenic] which results in increased expression of ZNF92 mRNA (PMID 39836092)
- [sodium arsenite results in increased abundance of Arsenic] which results in increased expression of ZNHIT1 mRNA (PMID 39836092)
- [[sodium arsenite results in increased abundance of Arsenic] co-treated with [manganese chloride results in increased abundance of Manganese]] results in increased expression of ZNHIT6 mRNA (PMID 39836092)
- [sodium arsenite results in increased abundance of Arsenic] which results in increased expression of ZNHIT6 mRNA (PMID 39836092)
- [[sodium arsenite results in increased abundance of Arsenic] co-treated with [manganese chloride results in increased abundance of Manganese]] results in decreased expression of ZNRF1 mRNA (PMID 39836092)
- [sodium arsenite results in increased abundance of Arsenic] which results in decreased expression of ZNRF1 mRNA (PMID 39836092)
- [[sodium arsenite results in increased abundance of Arsenic] co-treated with [manganese chloride results in increased abundance of Manganese]] results in decreased expression of ZNRF2 mRNA (PMID 39836092)
- [[sodium arsenite results in increased abundance of Arsenic] co-treated with [manganese chloride results in increased abundance of Manganese]] results in increased expression of ZNRF3 mRNA (PMID 39836092)
- [sodium arsenite results in increased abundance of Arsenic] which results in increased expression of ZNRF3 mRNA (PMID 39836092)
- [sodium arsenite results in increased abundance of Arsenic] which results in increased expression of ZPR1 mRNA (PMID 39836092)
- [[sodium arsenite results in increased abundance of Arsenic] co-treated with [manganese chloride results in increased abundance of Manganese]] results in increased expression of ZRANB2 mRNA (PMID 39836092)
- [sodium arsenite results in increased abundance of Arsenic] which results in increased expression of ZRANB2 mRNA (PMID 39836092)
- [sodium arsenite results in increased abundance of arsenite] which affects the splicing of ZRANB2 mRNA (PMID 32274925)
- [sodium arsenite results in increased abundance of arsenite] which results in increased expression of ZRANB2 protein (PMID 32274925)
- [sodium arsenite results in increased abundance of Arsenic] which results in increased expression of ZRSR2 mRNA (PMID 39836092)
- [Decitabine co-treated with trichostatin A] inhibits the reaction [sodium arsenite affects the methylation of ZSCAN12 promoter] (PMID 18448484)
- Decitabine inhibits the reaction [sodium arsenite affects the methylation of ZSCAN12 promoter] (PMID 18448484)
- [[sodium arsenite results in increased abundance of Arsenic] co-treated with [manganese chloride results in increased abundance of Manganese]] results in increased expression of ZSCAN29 mRNA (PMID 39836092)
- sodium arsenite results in increased expression of and affects the splicing of ZSCAN31 mRNA (PMID 25879800)
- [[sodium arsenite results in increased abundance of Arsenic] co-treated with [manganese chloride results in increased abundance of Manganese]] results in decreased expression of ZSWIM8 mRNA (PMID 39836092)
- [sodium arsenite results in increased abundance of Arsenic] which results in decreased expression of ZSWIM8 mRNA (PMID 39836092)
- [[sodium arsenite results in increased abundance of Arsenic] co-treated with [manganese chloride results in increased abundance of Manganese]] results in increased expression of ZUP1 mRNA (PMID 39836092)
- [sodium arsenite results in increased abundance of Arsenic] which results in decreased expression of ZWINT mRNA (PMID 39836092)
- [[sodium arsenite results in increased abundance of Arsenic] co-treated with [manganese chloride results in increased abundance of Manganese]] results in decreased expression of ZZEF1 mRNA (PMID 39836092)

Effects on cell and tissue processes:
- sodium arsenite inhibits the reaction [INS protein results in increased 1-phosphatidylinositol-3-kinase activity], in Neurons, Cell Line, Tumor (PMID 34118311)
- sodium arsenite results in decreased 1-phosphatidylinositol-3-kinase activity, in Neurons, Cell Line, Tumor (PMID 34118311)
- protocatechualdehyde inhibits the reaction [sodium arsenite results in decreased 5'-nucleotidase activity], in Erythrocytes (PMID 29732668)
- protocatechualdehyde inhibits the reaction [[sodium arsenite results in decreased 5'-nucleotidase activity] which results in decreased nucleotide metabolic process], in Erythrocytes (PMID 29732668)
- sodium arsenite results in decreased 5'-nucleotidase activity, in Erythrocytes (PMID 29732668)
- [sodium arsenite results in decreased 5'-nucleotidase activity] which results in decreased nucleotide metabolic process, in Erythrocytes (PMID 29732668)
- sodium arsenite results in decreased acetylcholine biosynthetic process, in Keratinocytes, Cell Line (PMID 29207610)
- protocatechualdehyde inhibits the reaction [sodium arsenite results in decreased acid phosphatase activity], in Erythrocytes (PMID 29732668)
- protocatechualdehyde inhibits the reaction [[sodium arsenite results in decreased acid phosphatase activity] which results in decreased protein dephosphorylation], in Erythrocytes (PMID 29732668)
- sodium arsenite results in decreased acid phosphatase activity, in Erythrocytes (PMID 29732668)
- [sodium arsenite results in decreased acid phosphatase activity] which results in decreased protein dephosphorylation, in Erythrocytes (PMID 29732668)
- 2-(4-morpholinyl)-8-phenyl-4H-1-benzopyran-4-one inhibits the reaction [sodium arsenite results in increased activation of protein kinase B activity], in Hep G2 Cells (PMID 27286880)
- INS protein inhibits the reaction [sodium arsenite results in decreased activation of protein kinase B activity], in Neural Stem Cells, Cell Line, Tumor (PMID 25982963)
- NOX4 protein promotes the reaction [sodium arsenite results in increased activation of protein kinase B activity], in Hep G2 Cells (PMID 27286880)
- sodium arsenite inhibits the reaction [INS protein results in increased activation of protein kinase B activity], in Neural Stem Cells, Cell Line, Tumor (PMID 25982963, 29526746)
- sodium arsenite results in decreased activation of protein kinase B activity, in Neural Stem Cells, Cell Line, Tumor (PMID 25982963, 29526746)
- sodium arsenite results in increased activation of protein kinase B activity, in Hep G2 Cells (PMID 27286880)
- sodium arsenite results in decreased adenosine biosynthetic process, in Keratinocytes, Cell Line (PMID 29207610)
- FTO protein affects the reaction [[sodium arsenite affects adenosine metabolic process] which results in increased abundance of N-methyladenosine], in HaCaT Cells (PMID 36444808)
- METTL3 protein affects the reaction [[sodium arsenite affects adenosine metabolic process] which results in increased abundance of N-methyladenosine], in HaCaT Cells (PMID 36444808)
- sodium arsenite affects adenosine metabolic process, in HaCaT Cells (PMID 36444808)
- sodium arsenite affects adenosine metabolic process, in Hep G2 Cells (PMID 38734222)
- [sodium arsenite affects adenosine metabolic process] which affects the abundance of Adenosine Monophosphate, in Hep G2 Cells (PMID 38734222)
- [sodium arsenite affects adenosine metabolic process] which results in increased abundance of 2',3'-cyclic AMP, in Hep G2 Cells (PMID 38734222)
- [sodium arsenite affects adenosine metabolic process] which results in increased abundance of Adenosine, in Hep G2 Cells (PMID 38734222)
- [sodium arsenite affects adenosine metabolic process] which results in increased abundance of Adenosine Diphosphate, in Hep G2 Cells (PMID 38734222)
- [sodium arsenite affects adenosine metabolic process] which results in increased abundance of Adenosine Phosphosulfate, in Hep G2 Cells (PMID 38734222)
- [sodium arsenite affects adenosine metabolic process] which results in increased abundance of Deoxyadenosines, in Hep G2 Cells (PMID 38734222)
- [sodium arsenite affects adenosine metabolic process] which results in increased abundance of N-methyladenosine, in HaCaT Cells (PMID 36444808)
- [sodium arsenite affects adenosine metabolic process] which results in increased abundance of S-Adenosylmethionine, in Hep G2 Cells (PMID 38734222)
- sodium arsenite affects alcohol metabolic process, in Hep G2 Cells (PMID 38734222)
- [sodium arsenite affects alcohol metabolic process] which results in decreased abundance of Inositol, in Hep G2 Cells (PMID 38734222)
- [sodium arsenite affects alcohol metabolic process] which results in decreased abundance of methyl chlorogenate, in Hep G2 Cells (PMID 38734222)
- [sodium arsenite affects alcohol metabolic process] which results in decreased abundance of Propranolol, in Hep G2 Cells (PMID 38734222)
- [sodium arsenite affects alcohol metabolic process] which results in decreased abundance of tetraethylene glycol, in Hep G2 Cells (PMID 38734222)
- sodium arsenite affects alkaloid metabolic process, in Hep G2 Cells (PMID 38734222)
- [sodium arsenite affects alkaloid metabolic process] which results in increased abundance of Vinblastine, in Hep G2 Cells (PMID 38734222)
- sodium arsenite affects alpha-linolenic acid metabolic process, in Keratinocytes, Cell Line (PMID 29207610)
- sodium arsenite affects amine metabolic process, in Hep G2 Cells (PMID 38734222)
- [sodium arsenite affects amine metabolic process] which results in decreased abundance of Acetylcholine, in Hep G2 Cells (PMID 38734222)
- [sodium arsenite affects amine metabolic process] which results in decreased abundance of Carnitine, in Hep G2 Cells (PMID 38734222)
- [sodium arsenite affects amine metabolic process] which results in decreased abundance of Methapyrilene, in Hep G2 Cells (PMID 38734222)
- [sodium arsenite affects amine metabolic process] which results in decreased abundance of oleyloxyethylphosphorylcholine, in Hep G2 Cells (PMID 38734222)
- [sodium arsenite affects amine metabolic process] which results in increased abundance of dicyclohexylamine, in Hep G2 Cells (PMID 38734222)
- [sodium arsenite affects amine metabolic process] which results in increased abundance of n8-acetylspermidine, in Hep G2 Cells (PMID 38734222)
- [sodium arsenite affects amine metabolic process] which results in increased abundance of Porphobilinogen, in Hep G2 Cells (PMID 38734222)
- sodium arsenite affects amino acid metabolic process, in Hep G2 Cells (PMID 38734222)
- [sodium arsenite affects amino acid metabolic process] which results in decreased abundance of (2-boronoethyl)-cysteine, in Hep G2 Cells (PMID 38734222)
- [sodium arsenite affects amino acid metabolic process] which results in decreased abundance of amastatin, in Hep G2 Cells (PMID 38734222)
- [sodium arsenite affects amino acid metabolic process] which results in decreased abundance of Aminolevulinic Acid, in Hep G2 Cells (PMID 38734222)
- [sodium arsenite affects amino acid metabolic process] which results in decreased abundance of Argininosuccinic Acid, in Hep G2 Cells (PMID 38734222)
- [sodium arsenite affects amino acid metabolic process] which results in decreased abundance of Asparagine, in Hep G2 Cells (PMID 38734222)
- [sodium arsenite affects amino acid metabolic process] which results in decreased abundance of Cystathionine, in Hep G2 Cells (PMID 38734222)
- [sodium arsenite affects amino acid metabolic process] which results in decreased abundance of Cystine, in Hep G2 Cells (PMID 38734222)
- [sodium arsenite affects amino acid metabolic process] which results in decreased abundance of glucosaminic acid, in Hep G2 Cells (PMID 38734222)
- [sodium arsenite affects amino acid metabolic process] which results in decreased abundance of histidylleucine, in Hep G2 Cells (PMID 38734222)
- [sodium arsenite affects amino acid metabolic process] which results in decreased abundance of imazethapyr, in Hep G2 Cells (PMID 38734222)
- [sodium arsenite affects amino acid metabolic process] which results in decreased abundance of mefenoxam, in Hep G2 Cells (PMID 38734222)
- [sodium arsenite affects amino acid metabolic process] which results in decreased abundance of N-acetylaspartate, in Hep G2 Cells (PMID 38734222)
- [sodium arsenite affects amino acid metabolic process] which results in decreased abundance of N-acetyltryptophan, in Hep G2 Cells (PMID 38734222)
- [sodium arsenite affects amino acid metabolic process] which results in decreased abundance of phenylalanylglycine, in Hep G2 Cells (PMID 38734222)
- [sodium arsenite affects amino acid metabolic process] which results in decreased abundance of stachydrine, in Hep G2 Cells (PMID 38734222)
- [sodium arsenite affects amino acid metabolic process] which results in decreased abundance of Valine, in Hep G2 Cells (PMID 38734222)
- [sodium arsenite affects amino acid metabolic process] which results in increased abundance of 1-aminocyclopropane-1-carboxylic acid, in Hep G2 Cells (PMID 38734222)
- [sodium arsenite affects amino acid metabolic process] which results in increased abundance of 4-hydroxyisoleucine, in Hep G2 Cells (PMID 38734222)
- [sodium arsenite affects amino acid metabolic process] which results in increased abundance of aceturic acid, in Hep G2 Cells (PMID 38734222)
- [sodium arsenite affects amino acid metabolic process] which results in increased abundance of Acetylcysteine, in Hep G2 Cells (PMID 38734222)
- [sodium arsenite affects amino acid metabolic process] which results in increased abundance of alanopine, in Hep G2 Cells (PMID 38734222)
- [sodium arsenite affects amino acid metabolic process] which results in increased abundance of alpha-glutamylaspartic acid, in Hep G2 Cells (PMID 38734222)
- [sodium arsenite affects amino acid metabolic process] which results in increased abundance of epsilon-(gamma-glutamyl)-lysine, in Hep G2 Cells (PMID 38734222)
- [sodium arsenite affects amino acid metabolic process] which results in increased abundance of gamma-glutamylcysteine, in Hep G2 Cells (PMID 38734222)
- [sodium arsenite affects amino acid metabolic process] which results in increased abundance of gamma-glutamylglutamate, in Hep G2 Cells (PMID 38734222)
- [sodium arsenite affects amino acid metabolic process] which results in increased abundance of gamma-glutamyl-leucine, in Hep G2 Cells (PMID 38734222)
- [sodium arsenite affects amino acid metabolic process] which results in increased abundance of Glutamic Acid, in Hep G2 Cells (PMID 38734222)
- [sodium arsenite affects amino acid metabolic process] which results in increased abundance of glutamyl-valyl-phenylalanine, in Hep G2 Cells (PMID 38734222)
- [sodium arsenite affects amino acid metabolic process] which results in increased abundance of Glutathione, in Hep G2 Cells (PMID 38734222)
- [sodium arsenite affects amino acid metabolic process] which results in increased abundance of Glutathione Disulfide, in Hep G2 Cells (PMID 38734222)
- [sodium arsenite affects amino acid metabolic process] which results in increased abundance of imazamox, in Hep G2 Cells (PMID 38734222)
- [sodium arsenite affects amino acid metabolic process] which results in increased abundance of leucyl-alanine, in Hep G2 Cells (PMID 38734222)
- [sodium arsenite affects amino acid metabolic process] which results in increased abundance of leucyl-leucine-methyl ester, in Hep G2 Cells (PMID 38734222)
- [sodium arsenite affects amino acid metabolic process] which results in increased abundance of ophthalmic acid, in Hep G2 Cells (PMID 38734222)
- [sodium arsenite affects amino acid metabolic process] which results in increased abundance of Ornithine, in Hep G2 Cells (PMID 38734222)
- [sodium arsenite affects amino acid metabolic process] which results in increased abundance of Pantothenic Acid, in Hep G2 Cells (PMID 38734222)
- [sodium arsenite affects amino acid metabolic process] which results in increased abundance of Perindopril, in Hep G2 Cells (PMID 38734222)
- [sodium arsenite affects amino acid metabolic process] which results in increased abundance of prolylglutamic acid, in Hep G2 Cells (PMID 38734222)
